Curated chemical-gene interactions, Comparative Toxicogenomics Database
Organism: Mus musculus

Interactions in context:
- CHST5 protein results in increased sulfation of the compound (PMID 12218059)

Compound: poly-N-acetyllactosamine (MeSH C037199)
